Reaction: PMF (MNXM01) [side 1] + diacetyl (MNXM1467) [side 2] = PMF (MNXM01) [side 2] + diacetyl (MNXM1467) [side 1]
Mass and charge balanced. Transport between compartments.
Compounds:
- PMF (MNXM01; mnx:PMF), H, charge 1, SMILES [H+]
- diacetyl (MNXM1467; chebi:16583), C4H6O2, charge 0, SMILES CC(=O)C(C)=O

The same reaction in each source database:
- BiGG: H+ [cytosol] + Diacetyl C4H6O2 [extracellular] = H+ [extracellular] + Diacetyl C4H6O2 [cytosol]
- VMH: h [extracellular] + Diacetyl [cytosol] => h [cytosol] + Diacetyl [extracellular]
- VMH: h [periplasm] + Diacetyl [cytosol] => h [cytosol] + Diacetyl [periplasm]

Names: Diacetyl transport out via proton antiport

Source identifiers: BiGG DACTt3, VMH DACTt3, VMH DACTt3pp
MetaNetX MNXR97075
